Reaction: (2R)-1,2-dihydrovomilenine:NADP+ oxidoreductase
KEGG reaction R05878

## Equation
1,2-Dihydrovomilenine + NADP+ <=> Vomilenine + NADPH + H+

## Compounds
- NADPH (C00005, C21H30N7O17P3)
- NADP+ (C00006, C21H29N7O17P3)
- H+ (C00080, H)
- Vomilenine (C01761, C21H22N2O3)
- 1,2-Dihydrovomilenine (C11808, C21H24N2O3)

## Substrate-product pairs
- NADPH / NADP+ (RC00001)
- Vomilenine / 1,2-Dihydrovomilenine (RC01593)

## Pathways
- Indole alkaloid biosynthesis (map00901)
- Metabolic pathways (map01100)
- Biosynthesis of secondary metabolites (map01110)

## Modules
- Ajmaline biosynthesis, geissoschizine => ajmaline (M00979)

## Enzymes
- vomilenine reductase (EC 1.5.1.32)

## Orthologs
- vomilenine reductase (VR, K27777)

## Cross-references
- RHEA: 16412
